hsa-miR-181a-5p
Homo sapiens, DIANA-TarBase

Experimentally supported targets (463):
RNF24, HOOK3, USP7, B4GALT1, GBA2, CCNJ, CRIM1, MYNN, UCHL1, GPR183, CLASP1, ANKRD13C, PRKDC, PKN2, BACH1, COX7A2L, FOXP1, CARD10, CNIH1, ARL6IP1, DYNC1H1, IPO5, ATRN, PDS5B, ZNF543,
SREBF2, S100A13, PITPNB, GOLGA6L4, GOLGA4, ADSS2, UBE2N, CTSD, H3C4, MMP14, ZNF217, GNA12, YWHAB, FRMD6, GANAB, NUP43, HMGA2, ZNF717, CLEC16A, CDC27, THBS1, RBBP7, TNPO3, PGAP1, CCN2,
ANKRD44, PPP1CB, GABBR2, GATC, NUCKS1, AEN, SFT2D2, MAT2A, SLC19A2, SMC4, SFXN4, ULK1, ARHGAP17, RAI14, DAPK1, ADM, FDX2, GAPVD1, NAP1L1, PPP1R15B, ANKIB1, TMEM87B, COLGALT1, EIF4ENIF1, ANGPT2,
RNF220, AFTPH, CLTC, USP9X, TMF1, SMCHD1, BLTP1, CENPI, TP53, PRKCE, METAP1, PPARA, MTMR12, PCGF5, HK1, RLF, TCTN3, UBR4, TUBB2A, ARL4D, KRAS, ARHGEF28, NUMB, SLC66A2, MTCH2,
SPATA2, UBA2, PPP1CC, NIPBL, TFPI, AAR2, ADH5, BLMH, G3BP1, FIGN, MCL1, ICMT, IWS1, EYA3, SCAF11, UBR5, BBS7, NFE2L1, STRN, ZFR, AGPAT3, COPB1, ANKLE2, PER2, PRDX6,
USP18, FAM168B, DENND5B, TCF7L2, ATP5F1A, AKAP12, AKT3, FBXO11, ZNF544, EIF4A2, MARCKSL1, ZNF484, TMED4, ADCY9, CTNNB1, PELI1, CEP55, TTI1, NCOA3, DUSP6, MFSD6, ACTB, BEND4, PLS3, ATP6V0E2,
TSPAN5, POLR2A, VCL, ADIPOR2, ADAMTS2, ZFAND3, PEAR1, ITGB1, LDLRAP1, C2CD2, IGF2BP1, BRD1, SMAD1, BIRC5, PANK3, ABRAXAS2, ZFP36L2, PTEN, CHD7, YARS1, HSPA8, CDC42SE2, CDV3, ZNF22, GFM1,
GPAA1, SERPINE1, IKBIP, HSP90B1, COG3, DDHD1, ATP8B1, HERPUD1, ZNF260, LARS1, WNK1, SLC38A2, CD93, PTGS2, ZC3H11A, STX12, ST8SIA4, SNRNP40, ZBTB4, BRCA1, ILRUN, SRRM2, LAMC1, TNPO1, EIF5,
JUN, CTDSP2, ABL2, CCT3, MGA, NAA30, SIRT1, BPNT2, RC3H2, CAP1, MAGED1, ACSS2, SORBS3, ERG, GPAT3, FAM171A1, THOC2, FURIN, FBXL7, ENTPD6, HMGB2, ASXL2, ALDH1A1, PUM1, GPCPD1,
S1PR1, GXYLT1, FSTL1, ERO1B, DHX33, LITAF, ATL3, EIF2S1, SEC31A, SACS, CHTF8, GDI2, DEGS1, WDR37, STC2, DDX3X, AHNAK, SFXN3, ZFAND6, PNMA1, HSP90AA1, DUSP4, PSAP, MARCHF3, ZNF627,
SIN3A, AVL9, DOCK10, NAB1, ADAM17, ORAI1, ZC3H12C, IL1A, PRCP, YY1, G3BP2, SLC2A3, BCLAF3, ACSL4, KDELR2, TRPC4AP, SWAP70, NBN, TGFBR2, ABI3BP, XRN1, HNRNPF, FOS, GSDMD, TMED8,
TIMP2, ARID1B, POLR1D, UBE2J1, LPAR1, RPLP1, ZFP36L1, MFAP3, CFL1, RNF146, TAF7, GASK1B, XPO6, IGFBP4, ARCN1, GLYCTK, STX7, FHIP2A, ATP9A, CLASP2, BCAT1, TMEM192, H2AJ, XIAP, TRIP12,
KAT6A, MEST, ARPC1B, FSAF1, DGCR2, NOTCH2, CDC50A, SLC9D1, NOTCH1, SAMD8, UTP25, SH2B3, PALM2AKAP2, DYNC1LI2, WDR48, AP3D1, ZNF618, ZBTB37, MYH10, RBM26, SCD, MTCL2, ZNF626, DOCK1, EIF1,
UTP20, NPTN, ADAMTS9, TBL1XR1, SLC16A3, PRKCD, STRBP, SMARCD1, NDUFS5, BLOC1S5-TXNDC5, CEMIP, MAP3K8, HNRNPU, ASXL1, SEC23A, CLSTN1, WSB1, ARHGEF15, SPTBN1, SPEN, GPR75-ASB3, SLC25A25, INTS6, TNRC6B, HAS2,
HLA-DQA2, FKBP1A, AVEN, VASH1, ADK, SCAMP2, PSD3, CCSAP, KSR2, MAP4K4, NR3C1, SRP72, CCNG1, ARHGAP35, TASOR2, UBE2Q1, SON, CSE1L, MT-ND2, F2R, RBM27, JPT2, E2F7, CD59, NF1,
PTGFRN, AKNA, OGDH, CENPO, SPIN1, DIP2B, PTPN13, TEAD4, ZYG11B, TM4SF1, APEX2, FUS, N4BP2L2, COPS2, MCFD2, BBLN, TGFBR3, EPB41L3, SRGN, SELENOK, MFHAS1, SIL1, PTBP3, AFAP1, UBE2B,
SNRNP200, SNHG32, BUB3, SMNDC1, NCS1, ILF3, COL12A1, CHPF2, HK2, KPNA6, RPL13A, MGAT5, LPCAT1, PKIA, PHF10, HECTD1, CEP97, EPC2, ARV1, AMOTL2, XPO1, ZNF197, MCTP1, DCAF17, CEP57,
SLC25A36, MBNL1, MED13, LMO2, APLP2, HDIP1, TMSB4X, CNOT1, CAMK4, CPEB4, BCL2, ITGA2, RSPRY1, RC3H1, MNDA, NIN, QKI, CUL4B, RPLP0, AFF4, SNX4, ZNF106, SLC35D4, CAMK2N1, FLNB,
CCN1, BAZ2A, PDIA6, CCNY, TRRAP, EAPP, JMJD1C, MAP1B, MMRN1, CCNT2, LSG1, TJP1, UBE2D3
